Enhancing Effects of Environmental Enrichment on the Functions of Natural Killer Cells in Mice
Enhancing Effects of Environmental Enrichment on the Functions of Natural Killer Cells in Mice. Run Xiao, et al. Front Immunol. 2021;12:695859. PMC8355812, F2

An illustration of NK cell activation and cancer inhibition induced by EE. The induction of hypothalamic BDNF or other brain mediator molecules in response to environmental stimuli leads to the activation of the SNS and HPA axes, which can directly act on NK cells. Another pathway is that EE impacted organs with endocrine function secrete adipokines, cytokines or hormones and subsequently act on NK cells that residing in the organ. The adipokines or cytokines also enter circulation, reach the distant organs and regulate NK cells there. All these effects contribute to EE induced immune protection against cancer and other diseases.
